yybP-ykoY regulon
Mycobacterium abscessus ATCC 19977, RegPrecise 3

Regulator family: RF00080
Regulog: yybP-ykoY - Mycobacteriaceae
Regulator type: RNA regulatory element
Size: 1 genes in 1 operons
Method: comparative genomics reconstruction; positions are relative to the first gene's start codon

Regulated operons:
- ykoY. Element: ACTGACTACTGGAGG... at -136 (score 52). Genes: ykoY (MAB_0511c): Membrane protein TerC, possibly involved in tellurium resistance.
